Relations of Homo sapiens RPS29P10 in Comparative Toxicogenomics Database, through Pathway Commons

RPS29P10 is affected by chloropicrin [PMID 26352163].